1,2-dihexadecanoyl-sn-glycero-3-phosphocholine(in) = 1,2-dihexadecanoyl-sn-glycero-3-phosphocholine(out)
Rhea reaction RHEA:46488

Participants:
- 1,2-dihexadecanoyl-sn-glycero-3-phosphocholine (inside): CHEBI:72999; formula C40H80NO8P, charge 0; SMILES CCCCCCCCCCCCCCCC(=O)OC[C@H](COP(=O)([O-])OCC[N+](C)(C)C)OC(=O)CCCCCCCCCCCCCCC
- 1,2-dihexadecanoyl-sn-glycero-3-phosphocholine (outside): CHEBI:72999; formula C40H80NO8P, charge 0; SMILES CCCCCCCCCCCCCCCC(=O)OC[C@H](COP(=O)([O-])OCC[N+](C)(C)C)OC(=O)CCCCCCCCCCCCCCC
Reaction SMILES (left to right): CCCCCCCCCCCCCCCC(=O)OC[C@H](COP(=O)([O-])OCC[N+](C)(C)C)OC(=O)CCCCCCCCCCCCCCC>>CCCCCCCCCCCCCCCC(=O)OC[C@H](COP(=O)([O-])OCC[N+](C)(C)C)OC(=O)CCCCCCCCCCCCCCC
Status: approved, transport across a membrane, chemically balanced.

Enzymes curated in Swiss-Prot (3 proteins, 3 organisms):
- Mus musculus (Mouse): Pltp, Phospholipid transfer protein (P55065; physiological direction left-to-right; experimental; PMID:10079112)
- Plasmodium falciparum (isolate 3D7): PF3D7_0629900, CRAL/TRIO domain-containing lipid transfer protein (C6KTD4; experimental; PMID:39426587)
- Homo sapiens (Human): PLTP, Phospholipid transfer protein (P55058; physiological direction left-to-right; by similarity)

Literature: PMID:10079112
